Pathway figure: Vascular endothelial growth factor encoded by Parapoxviruses can regulate metabolism and survival of triple negative breast cancer cells
Paper: Vascular endothelial growth factor encoded by Parapoxviruses can regulate metabolism and survival of triple negative breast cancer cells. Dipayan Bose, et al. Cell Death Dis. 2020 Nov;11(11):996. PMC7679371, F7

Caption: Parapoxvirus, one of the dsybiotic microbiome in the breast cancer cells, encodes viral VEGF-E that acts through the VEGFR and triggers PI3K-AKT and MAPK-ERK pathway. Activated Erk and AKT pathway promotes cell growth, proliferation, and survival. In addition, activated AKT phosphorylates FoxO1 and shuttles its out of the nucleus where it is subsequently degraded. FoxO1 is regarded as tumor suppressor and is linked to expression of different metabolic genes. VEGF-E induced quenching and degradation of FoxO1 facilitates cellular proliferation with altered metabolism.
